Rgs9 (MGI:MGI:1338824)
Organism: Mus musculus
Type: Gene Ontology causal activity model

Annotated activities:
- Rgs9 has GTPase activator activity [author statement supported by traceable reference: PMID 11342430]
- Rgs9 acts causally upstream of or within G protein-coupled receptor signaling pathway [author statement supported by traceable reference: PMID 11342430]
- Rgs9 acts causally upstream of or within dark adaptation [direct assay: PMID 23555598]
- Rgs9 acts causally upstream of or within light adaption [direct assay: PMID 23555598]
- Rgs9 has protein binding [physical interaction: PMID 15897264]
- Rgs9 has protein binding; input Gnb5 [physical interaction: PMID 23555598]
Other statements:
- Rgs9 (located in photoreceptor inner segment (part of retinal rod cell)) [direct assay: PMID 23555598]
- Rgs9 (located in photoreceptor outer segment (part of retinal rod cell)) [direct assay: PMID 23555598]